Left side:
- N-(9Z,12Z,15Z)-octadecatrienoyl-(2S)-hydroxyglycine [N-(9Z,12Z,15Z)-octadeca-9,12,15-trienoyl-(2S)-hydroxyglycinate]: CHEBI:142697; formula C20H32NO4, charge -1; SMILES CC/C=C\C/C=C\C/C=C\CCCCCCCC(=O)N[C@@H](O)C(=O)[O-]
Right side:
- (9Z,12Z,15Z)-octadecatrienamide: CHEBI:142684; formula C18H31NO, charge 0; SMILES CC/C=C\C/C=C\C/C=C\CCCCCCCC(N)=O
- glyoxylate: CHEBI:36655; formula C2HO3, charge -1; SMILES O=CC(=O)[O-]
Reaction SMILES (left to right): CC/C=C\C/C=C\C/C=C\CCCCCCCC(=O)N[C@@H](O)C(=O)[O-]>>CC/C=C\C/C=C\C/C=C\CCCCCCCC(N)=O.[H]C(=O)C(=O)[O-]
Status: approved, chemically balanced.

Enzymes curated in Swiss-Prot (4 proteins, 4 organisms):
- Rattus norvegicus (Rat): Pam, Peptidylglycine alpha-amidating monooxygenase (P14925; experimental; PMID:10079066)
- Bos taurus (Bovine): PAM, Peptidyl-glycine alpha-amidating monooxygenase (P10731; by similarity)
- Homo sapiens (Human): PAM, Peptidyl-glycine alpha-amidating monooxygenase (P19021; by similarity)
- Mus musculus (Mouse): Pam, Peptidyl-glycine alpha-amidating monooxygenase (P97467; by similarity)

Literature: PMID:10079066

These participants make up RHEA:58644: N-(9Z,12Z,15Z)-octadecatrienoyl-(2S)-hydroxyglycine = (9Z,12Z,15Z)-octadecatrienamide + glyoxylate
